MNXR114542: reaction in the MetaNetX namespace

Reaction: 1-epi-Valienol 7-phosphate (MNXM163086) = 5-epi-Valiolol 7-phosphate (MNXM164339)
Not balanced or not checked.
Compounds:
- 1-epi-Valienol 7-phosphate (MNXM163086; keggC:C21205), C7H13O8P, charge 0, SMILES O=P(O)(O)OCC1=C[C@@H](O)[C@H](O)[C@@H](O)[C@@H]1O
- 5-epi-Valiolol 7-phosphate (MNXM164339; chebi:176913), C7H15O9P, charge 0, SMILES O=P(O)(O)OC[C@]1(O)C[C@@H](O)[C@H](O)[C@@H](O)[C@@H]1O

The same reaction in each source database:
- KEGG R11244: 5-epi-Valiolol 7-phosphate <=> 1-epi-Valienol 7-phosphate
